Caption: The proposed mechanistic pathway to synthesize the 2-amino-4H-chromene scaffolds.
Paper: New Role for Photoexcited Na2 Eosin Y via the Direct Hydrogen Atom Transfer Process in Photochemical Visible-Light-Induced Synthesis of 2-Amino-4H-Chromene Scaffolds Under Air Atmosphere. Farzaneh Mohamadpour. Front Chem. 2022;10:880257. PMC9218595, F2
Pathway figure: New Role for Photoexcited Na2 Eosin Y via the Direct Hydrogen Atom Transfer Process in Photochemical Visible-Light-Induced Synthesis of 2-Amino-4H-Chromene Scaffolds Under Air Atmosphere
